A KEGG ortholog group

Functional classification
  KEGG Orthology (KO) > Not Included in Pathway or Brite > Unclassified: signaling and cellular processes > Signaling proteins

Name of this ortholog: semenogelin
KEGG ortholog K25736
Symbol: SEMG

Genes in model organisms
  Homo sapiens (human): SEMG1, SEMG2

References
  Ulvsback M et al. Gene structure of semenogelin I and II. The predominant proteins in human semen are encoded by two homologous genes on chromosome 20. J Biol Chem 267:18080-4 (1992) PMID:1517240
  Mitra A et al. Analysis of recombinant human semenogelin as an inhibitor of human sperm motility. Biol Reprod 82:489-96 (2010) PMID:19889947
